# zinc finger and BTB domain-containing protein 35
KEGG ortholog K24806
Symbol: ZBTB35, ZNF131

[Functional classification]
* KEGG Orthology (KO) > Brite Hierarchies > Protein families: genetic information processing > Transcription factors
* Transcription factors > Eukaryotic type > Zinc finger > Cys2His2 BTB-ZF factors

[Genes in model organisms]
* Homo sapiens (human): ZBTB35
* Mus musculus (house mouse): Zbtb35
* Rattus norvegicus (rat): Zbtb35
* Danio rerio (zebrafish): zbtb35

[References]
* Trappe R et al. The murine BTB/POZ zinc finger gene Znf131: predominant expression in the developing central nervous system, in adult brain, testis, and thymus. Biochem Biophys Res Commun 296:319-27 (2002) PMID:12163020
